Mechanisms of Janus Kinase 2 (JAK2)/signal transducer and activator of transcription 3 (STAT3) in chronic pain
Targeting the JAK2/STAT3 signaling pathway for chronic pain. Xin-Yi Dai, et al. Aging Dis. 2024 Feb 1;15(1). PMC10796104, F1

The mechanisms of Janus Kinase 2 (JAK2)/signal transducer and activator of transcription 3 (STAT3) in chronic pain. After extracellular signal/stimulation, the JAK2/STAT3 signaling pathway is activated by several proinflammatory cytokines and GM-CSF that are released by activated microglia and astrocytes. On the one hand, JAK2/STAT3 affects the translation and expression of IL-6, IL-1β, TNF-α, IL-33, CCL2 and SOCS3 to trigger neuroinflammatory chronic ain. On the other hand, JAK2/STAT3 promotes the NMDAR pathway to induce peripheral sensitization and chronic pain. However, IL-10, TGF-β, and α7nAchR can inhibit these mechanisms

Possible Homo sapiens genes, matched automatically to the figure's text: CAV1, JAK2, STAT3, SOCS3, IL33, CCL2
